Reaction: coagulin + 2 C-terminal proteinogenic amino-acid residue = coagulogen + 2 H2O
Not balanced or not checked.

The same reaction in each source database:
- MetaCyc: coagulogen + 2 H2O => coagulin + 2 a peptide

Names: limulus clotting enzyme
EC numbers: 3.4.21.86 (limulus clotting enzyme)
Source identifiers: MetaCyc 3.4.21.86-RXN
MetaNetX MNXR115501
